Possible Homo sapiens genes, matched automatically to the figure's text: JAK2, TYK2, STAT3, STAT4, IL23R, TLR4, REG3G, IL1R1, TIRAP, MYD88, IRAK4, TRAF6, JUN

Caption: The IL-23 production and signaling pathway in the context of inflammatory bowel disease pathogenesis. Figure Legend: this figure illustrates the molecular mechanisms underlying IL-23 production and signaling and their central role in the immunopathogenesis of inflammatory bowel disease (IBD). The intestinal microbiome and its interaction with innate immune cells (e.g., macrophages and dendritic cells) are crucial in shaping immune responses. Microbe-derived signals stimulate these cells to produce cytokines, such as IL-23, that influence T cell polarization and perpetuate inflammation in the gut mucosa. IL-23 is produced primarily by antigen-presenting cells such as dendritic cells and macrophages upon stimulation by microbial components. Recognition of pathogen-associated molecular patterns (PAMPs), such as lipopolysaccharides (LPS) and muramyl dipeptide (MDP), occurs through pattern recognition receptors, including TLR4 and NOD2. This activation leads to the recruitment of adaptor molecules (e.g., MyD88, IRAK1/4, and RIP2) and the activation of downstream kinases such as TAK1. The signaling cascade culminates in the activation of transcription factors NF-κB and AP-1, which translocate to the nucleus and induce the expression of pro-inflammatory cytokines, including IL-12 (composed of p35 and p40 subunits) and IL-23 (composed of p19 and p40 subunits). The pathway also integrates input from the purinergic receptor P2R and inhibitory feedback mechanisms mediated by IL-10. However, genetic mutations affecting IL-10 or its receptor can impair this anti-inflammatory signaling, contributing to unchecked IL-23 expression. IL-23 secretion plays a pivotal role in sustaining inflammatory responses, particularly via its effects on Th17 cells and neutrophil recruitment. The IL-23 signaling pathway begins when IL-23 binds to its heterodimeric receptor complex, consisting of IL-23R and IL-12Rβ1. This engagement activates the associated Janus kinases (JAK2 and TYK2), leading to phosphorylation and activation of the transcription factors STAT3 and STAT4. Phosphorylated STAT3 dimerizes and translocates to the nucleus, where it promotes the transcription of pro-inflammatory effector molecules including IL-17A, IL-22, IFN-γ, and REG3G. These cytokines and antimicrobial peptides contribute to mucosal immune defense but also play pathogenic roles in the chronic inflammation observed in IBD. Created using https://BioRender.com (assessed on 14 April 2025). Abbreviations: IL-23, interleukin-23; JAK2, Janus kinase 2; STAT3/STAT4, signal transducer and activator of transcription 3/4; IL-23R, interleukin-23 receptor; IL-12Rβ1, interleukin-12 receptor β1 subunit; IL-17A, interleukin-17A; IL-22, interleukin-22; IFN-γ, interferon-gamma; REG3G, regenerating islet-derived protein 3 gamma; LPS, lipopolysaccharide; TLR4, Toll-like receptor 4; TIRAP, Toll/interleukin-1 receptor domain-containing adapter protein; NF-κB, nuclear factor kappa-light-chain-enhancer of activated B cells; p50/p65, subunits of NF-κB; NOD2, nucleotide-binding oligomerization domain-containing protein 2; TAK1, transforming growth factor beta-activated kinase 1; MDP, muramyl dipeptide; and P2R, purinergic receptor P2Y/P2X family
Paper: Targeting the IL-23 Receptor Gene: A Promising Approach in Inflammatory Bowel Disease Treatment. Ploutarchos Pastras, et al. Int J Mol Sci. 2025 May;26(10). PMC12112539, F1
Pathway figure: IL-23 production and signaling pathway in the context of inflammatory bowel disease pathogenesis
